Drug: Vorasidenib (USAN/INN)
KEGG drug D11834

## Properties
Formula: C14H13ClF6N6
Exact mass: 414.0794
Mol weight: 414.74

## Efficacy
Antineoplastic, Isocitrate dehydrogenase inhibitor

## Targets
IDH

## Pathways of the targets
Citrate cycle (TCA cycle) (hsa00020)
Peroxisome (hsa04146)

## Metabolism
Enzyme: CYP1A2; CYP2B6, CYP2C8, CYP2C9, CYP2C19, CYP2D6, CYP3A

## Class
Antineoplastic
DG03328  Isocitrate dehydrogenase inhibitor
Metabolizing enzyme substrate
DG01892  CYP1A2 substrate
DG02919  CYP2B6 substrate
DG02918  CYP2C8 substrate
DG01642  CYP2C9 substrate
DG01639  CYP2C19 substrate
DG01644  CYP2D6 substrate
DG01633  CYP3A/CYP3A4 substrate

## Classification
Anatomical Therapeutic Chemical (ATC) classification > L ANTINEOPLASTIC AND IMMUNOMODULATING AGENTS > L01 ANTINEOPLASTIC AGENTS > L01X OTHER ANTINEOPLASTIC AGENTS > L01XM Isocitrate dehydrogenase (IDH) inhibitors > L01XM04 Vorasidenib
Drug groups > Antineoplastic > DG03328  Isocitrate dehydrogenase inhibitor > DG03113  Vorasidenib
Drug groups > Metabolizing enzyme substrate > DG01892  CYP1A2 substrate > DG03113  Vorasidenib
Drug groups > Metabolizing enzyme substrate > DG02919  CYP2B6 substrate > DG03113  Vorasidenib
Drug groups > Metabolizing enzyme substrate > DG02918  CYP2C8 substrate > DG03113  Vorasidenib
Drug groups > Metabolizing enzyme substrate > DG01642  CYP2C9 substrate > DG03113  Vorasidenib
Drug groups > Metabolizing enzyme substrate > DG01639  CYP2C19 substrate > DG03113  Vorasidenib
Drug groups > Metabolizing enzyme substrate > DG01644  CYP2D6 substrate > DG03113  Vorasidenib
Drug groups > Metabolizing enzyme substrate > DG01633  CYP3A/CYP3A4 substrate > DG03113  Vorasidenib
Target-based classification of drugs > Enzymes > Oxidoreductases (EC1) > Dehydrogenases > IDH
Drug metabolizing enzymes and transporters [br08309.html] > Drug metabolizing enzymes

## Comment
ATC code: L01XM04
Chemical structure group: DG03113
Product (DG03113): D11835<JP/US>

## Cross-references
CAS: 1644545-52-7
PubChem: 433774509
PDB-CCD: 9UO[PDBj]
